Organism: Homo sapiens
Source: UniProt tissue, tissue

Members (10):
DAB2, EZR, FOLH1, KALRN, MAPK10, NAALAD2, NCALD, NOTCH1, NOVA1, NTRK2

Category: Brain stem